ADP
Type: metabolite

Targets:
- P2Y11 receptor [P2RY11] (agonist; human; PMID 10578132)
- P2Y12 receptor [P2RY12] (agonist, full agonist, selective; pKi 5.9; human; PMID 11196645)
- P2Y13 receptor [P2RY13] (agonist, full agonist; pIC50 6.5; human; PMID 12815166)
- P2Y1 receptor [P2RY1] (agonist, full agonist; pIC50 6.2-7.2; human; PMID 9154346, 12391289)
- P2Y6 receptor [P2RY6] (agonist, partial agonist; pEC50 4.5; human; PMID 8670200)
- TRPM4 [TRPM4] (gating inhibitor, antagonist; pIC50 5.7; human; PMID 14758478)